E(spl)m5-HLH (Enhancer of split m5, helix-loop-helix)
Drosophila melanogaster, DroID transcription factor to gene interactions

Targets from REDfly-18-JAN-11 (3):
ac, E(spl)m8-HLH, l(1)sc
